delta-tocotrienol lyase (decyclizing)
KEGG reaction R10623

Equation:
delta-Tocotrienol <=> 6-Geranylgeranyl-2-methylbenzene-1,4-diol

Compounds:
  delta-Tocotrienol (C14156, C27H40O2)
  6-Geranylgeranyl-2-methylbenzene-1,4-diol (C20737, C27H40O2)

Substrate-product pairs:
  delta-Tocotrienol / 6-Geranylgeranyl-2-methylbenzene-1,4-diol (RC01911)

Pathways:
  Ubiquinone and other terpenoid-quinone biosynthesis (map00130)
  Metabolic pathways (map01100)
  Biosynthesis of secondary metabolites (map01110)

Modules:
  Tocopherol/tocotorienol biosynthesis, homogentisate + phytyl/geranylgeranyl-PP => tocopherol/tocotorienol (M00112)

Enzymes:
  tocopherol cyclase (EC 5.5.1.24)

Orthologs:
  tocopherol cyclase (VTE1, SXD1, K09834): Arabidopsis VTE1

Cross-references:
  RHEA: 38018
